Rbm39 (MGI:MGI:2157953)
Organism: Mus musculus
Type: Gene Ontology causal activity model

Annotated activities:
- Rbm39 has RS domain binding [PMID 15798186]
- Rbm39 acts causally upstream of or within regulation of transcription by RNA polymerase II [PMID 11704680]
- Rbm39 has protein binding; input Esr2 [PMID 11704680]
- Rbm39 has protein binding [PMID 11704680, PMID 15798186]
- Rbm39 has transcription coactivator activity [PMID 11704680]